ppp2r2aa (ZFIN:ZDB-GENE-130530-565)
Organism: Danio rerio
Type: Gene Ontology causal activity model

Annotated activities:
- ppp2r2aa acts causally upstream of or within blood vessel lumenization [PMID 23955003]